MNXR204061: reaction in the MetaNetX namespace

Reaction: 6-hydroxy-fluvastatin (MNXM1581264) [side 1] = 6-hydroxy-fluvastatin (MNXM1581264) [side 2]
Mass and charge balanced. Transport between compartments.
Compounds:
- 6-hydroxy-fluvastatin (MNXM1581264; vmhM:6ohfvs), C24H25FNNaO5, charge 0, SMILES CC(C)N1C2=C(C([O-])=CC=C2)C(C2=CC=C(F)C=C2)=C1C=CC(O)CC(O)CC(=O)O.[Na+]

The same reaction in each source database:
- VMH 6OHFVSitr: 6-hydroxy-fluvastatin [cytosol] => 6-hydroxy-fluvastatin [endoplasmic reticulum]
- VMH 6OHFVSte: 6-hydroxy-fluvastatin [cytosol] => 6-hydroxy-fluvastatin [extracellular]
- VMH 6OHFVStepp: 6-hydroxy-fluvastatin [cytosol] => 6-hydroxy-fluvastatin [periplasm]
- VMH 6OHFVStex: 6-hydroxy-fluvastatin [extracellular] => 6-hydroxy-fluvastatin [periplasm]
